A KEGG ortholog group

[Reactions catalysed]
  Triacylglycerol + H2O <=> 1,2-Diacyl-sn-glycerol + Fatty acid (R02250)
  1,2-Diacyl-sn-glycerol + H2O <=> 1-Acylglycerol + Fatty acid (R02687)

[Pathways]
  Glycerolipid metabolism (map00561)
  Metabolic pathways (map01100)
  Biosynthesis of secondary metabolites (map01110)
  Fat digestion and absorption (map04975)

[Modules]
  Acylglycerol degradation (M00098)

[Functional classification]
  Enzymes > 3. Hydrolases > 3.1  Acting on ester bonds > 3.1.1  Carboxylic-ester hydrolases > 3.1.1.3  triacylglycerol lipase

Name of this ortholog: gastric triacylglycerol lipase
KEGG ortholog K14452
Symbol: LIPF
EC: 3.1.1.3

[Genes in model organisms]
  Homo sapiens (human): LIPF
  Mus musculus (house mouse): Lipf
  Rattus norvegicus (rat): Lipf

[Cross-references]
  GO: 0004806

[References]
  Docherty AJ et al. Molecular cloning and nucleotide sequence of rat lingual lipase cDNA. Nucleic Acids Res 13:1891-903 (1985) PMID:3839077
  Miled N et al. Digestive lipases: from three-dimensional structure to physiology. Biochimie 82:973-86 (2000) doi:10.1016/S0300-9084(00)01179-2
